advanced glycosylation end-product specific receptor
Class: protein
Family: Immunoglobulin like domain containing proteins
Genes: human AGER; mouse Ager; rat Ager

Ligands:
1. azeliragon (antagonist; pIC50 6.0; human; PMID 25368578)